Ortholog: tetraspanin-10
KEGG ortholog K17351
Symbol: TSPAN10

[Functional classification]
KEGG Orthology (KO) > Not Included in Pathway or Brite > Unclassified: signaling and cellular processes > Structural proteins

[Genes in model organisms]
Homo sapiens (human): TSPAN10
Mus musculus (house mouse): Tspan10
Rattus norvegicus (rat): Tspan10
Danio rerio (zebrafish): tspan10

[References]
Haining EJ et al. The TspanC8 subgroup of tetraspanins interacts with A disintegrin and metalloprotease 10 (ADAM10) and regulates its maturation and cell surface expression. J Biol Chem 287:39753-65 (2012) doi:10.1074/jbc.M112.416503
